MNXR99977: Beta-1,4 N-acetylgalactosaminyltransferase

Reaction: UDP-N-acetyl-alpha-D-galactosamine (MNXM1100890) + Galactosyl glucosyl ceramide (MNXM162474) = UDP (MNXM1102128) + GA2 (MNXM730801)
Not balanced or not checked.

The same reaction in each source database:
- BiGG GALGT1_cho (Beta-1,4 N-acetylgalactosaminyltransferase): H+ + UDP C9H11N2O12P2 + GA2 = UDP-N-acetyl-D-galactosamine + Galactosyl glucosyl ceramide
